multiple organisms: enzymatic reactions outside pathways, EC 3.7

Source: MetaCyc

Reactions:
- 6-oxocamphor + H2O => [(1S)-4-hydroxy-2,2,3-trimethylcyclopent-3-enyl]acetate + H+ (EC 3.7.1.18; RXN-13332)
   enzyme: 6-oxocamphor hydrolase [Rhodococcus sp. NCIMB 9784], encoded by camK (Q93TU6); inhibited by Cu2+, Hg2+
- cyclohexane-1,2-dione + H2O => 6-oxohexanoate + H+ (EC 3.7.1.11; RXN-11050)
   enzyme: cyclohexane-1,2-dione hydrolase, gene not recorded
- 6-oxocyclohex-1-ene-1-carbonyl-CoA + 2 H2O <=> H+ + 3-hydroxypimeloyl-CoA (EC 3.7.1.21; OAHTHAUERA-RXN)
   enzyme: 6-oxocyclohex-1-ene-1-carbonyl-CoA hydratase [Syntrophus aciditrophicus], encoded by bamA (SYNAS_30260)
   enzyme: 6-oxocyclohex-1-ene-1-carbonyl-CoA hydrolase, gene not recorded (protein β-oxoacyl-CoA hydrolase subunit)
   enzyme: 6-oxocyclohex-1-ene-1-carbonyl-CoA hydratase [Thauera aromatica], encoded by oah
- 3D-(3,5/4)-trihydroxycyclohexane-1,2-dione + H2O => H+ + 5-dehydro-2-deoxy-D-gluconate (EC 3.7.1.-; R503-RXN)
   enzyme: diketodeoxyinositol hydrolase, gene not recorded; inhibited by Zn2+
